Compound: 4'-Hydroxychalcone
KEGG compound C14232

[Properties]
- Formula: C15H12O2
- Exact mass: 224.0837
- Mol weight: 224.25

[Classification]
- Lipids > PK  Polyketides > PK12 Flavonoids > PK1212 Chalcones and dihydrochalcones

[Cross-references]
- CAS: 2657-25-2
- PubChem: 7847042
- ChEBI: 34360
- J-GLOBAL: J23.024C
